Curated chemical-gene interactions, Comparative Toxicogenomics Database (part 35 of 110)
Organism: Homo sapiens

- [NOG protein co-treated with Thimerosal co-treated with the compound co-treated with 4-(5-benzo(1,3)dioxol-5-yl-4-pyridin-2-yl-1H-imidazol-2-yl)benzamide] results in increased expression of FRA10AC1 mRNA (PMID 27188386)
- [NOG protein co-treated with Phenylmercuric Acetate co-treated with the compound co-treated with 4-(5-benzo(1,3)dioxol-5-yl-4-pyridin-2-yl-1H-imidazol-2-yl)benzamide] results in increased expression of FRAS1 mRNA (PMID 27188386)
- [NOG protein co-treated with trichostatin A co-treated with the compound co-treated with 4-(5-benzo(1,3)dioxol-5-yl-4-pyridin-2-yl-1H-imidazol-2-yl)benzamide] results in increased expression of FRAS1 mRNA (PMID 27188386)
- [NOG protein co-treated with Valproic Acid co-treated with the compound co-treated with 4-(5-benzo(1,3)dioxol-5-yl-4-pyridin-2-yl-1H-imidazol-2-yl)benzamide] results in increased expression of FRAS1 mRNA (PMID 27188386)
- [NOG protein co-treated with Phenylmercuric Acetate co-treated with the compound co-treated with 4-(5-benzo(1,3)dioxol-5-yl-4-pyridin-2-yl-1H-imidazol-2-yl)benzamide] results in decreased expression of FRAT1 mRNA (PMID 27188386)
- [NOG protein co-treated with entinostat co-treated with the compound co-treated with 4-(5-benzo(1,3)dioxol-5-yl-4-pyridin-2-yl-1H-imidazol-2-yl)benzamide] results in increased expression of FRAT2 mRNA (PMID 27188386)
- [NOG protein co-treated with mercuric bromide co-treated with the compound co-treated with 4-(5-benzo(1,3)dioxol-5-yl-4-pyridin-2-yl-1H-imidazol-2-yl)benzamide] results in increased expression of FREM1 mRNA (PMID 27188386)
- [NOG protein co-treated with Panobinostat co-treated with the compound co-treated with 4-(5-benzo(1,3)dioxol-5-yl-4-pyridin-2-yl-1H-imidazol-2-yl)benzamide] results in increased expression of FREM1 mRNA (PMID 27188386)
- [NOG protein co-treated with Phenylmercuric Acetate co-treated with the compound co-treated with 4-(5-benzo(1,3)dioxol-5-yl-4-pyridin-2-yl-1H-imidazol-2-yl)benzamide] results in increased expression of FREM1 mRNA (PMID 27188386)
- [NOG protein co-treated with trichostatin A co-treated with the compound co-treated with 4-(5-benzo(1,3)dioxol-5-yl-4-pyridin-2-yl-1H-imidazol-2-yl)benzamide] results in increased expression of FREM1 mRNA (PMID 27188386)
- [NOG protein co-treated with Valproic Acid co-treated with the compound co-treated with 4-(5-benzo(1,3)dioxol-5-yl-4-pyridin-2-yl-1H-imidazol-2-yl)benzamide] results in increased expression of FREM1 mRNA (PMID 27188386)
- [NOG protein co-treated with trichostatin A co-treated with the compound co-treated with 4-(5-benzo(1,3)dioxol-5-yl-4-pyridin-2-yl-1H-imidazol-2-yl)benzamide] results in increased expression of FREM2 mRNA (PMID 27188386)
- [NOG protein co-treated with Valproic Acid co-treated with the compound co-treated with 4-(5-benzo(1,3)dioxol-5-yl-4-pyridin-2-yl-1H-imidazol-2-yl)benzamide] results in increased expression of FREM2 mRNA (PMID 27188386)
- [NOG protein co-treated with mercuric bromide co-treated with the compound co-treated with 4-(5-benzo(1,3)dioxol-5-yl-4-pyridin-2-yl-1H-imidazol-2-yl)benzamide] results in decreased expression of FRMD3 mRNA (PMID 27188386)
- [NOG protein co-treated with p-Chloromercuribenzoic Acid co-treated with the compound co-treated with 4-(5-benzo(1,3)dioxol-5-yl-4-pyridin-2-yl-1H-imidazol-2-yl)benzamide] results in decreased expression of FRMD3 mRNA (PMID 27188386)
- [NOG protein co-treated with Phenylmercuric Acetate co-treated with the compound co-treated with 4-(5-benzo(1,3)dioxol-5-yl-4-pyridin-2-yl-1H-imidazol-2-yl)benzamide] results in decreased expression of FRMD3 mRNA (PMID 27188386)
- [NOG protein co-treated with Valproic Acid co-treated with the compound co-treated with 4-(5-benzo(1,3)dioxol-5-yl-4-pyridin-2-yl-1H-imidazol-2-yl)benzamide] results in increased expression of FRMD3 mRNA (PMID 27188386)
- [NOG protein co-treated with Phenylmercuric Acetate co-treated with the compound co-treated with 4-(5-benzo(1,3)dioxol-5-yl-4-pyridin-2-yl-1H-imidazol-2-yl)benzamide] results in increased expression of FRMD4A mRNA (PMID 27188386)
- [NOG protein co-treated with Phenylmercuric Acetate co-treated with the compound co-treated with 4-(5-benzo(1,3)dioxol-5-yl-4-pyridin-2-yl-1H-imidazol-2-yl)benzamide] results in decreased expression of FRMD5 mRNA (PMID 27188386)
- [NOG protein co-treated with trichostatin A co-treated with the compound co-treated with 4-(5-benzo(1,3)dioxol-5-yl-4-pyridin-2-yl-1H-imidazol-2-yl)benzamide] results in decreased expression of FRMD5 mRNA (PMID 27188386)
- [NOG protein co-treated with Valproic Acid co-treated with the compound co-treated with 4-(5-benzo(1,3)dioxol-5-yl-4-pyridin-2-yl-1H-imidazol-2-yl)benzamide] results in decreased expression of FRMD5 mRNA (PMID 27188386)
- [NOG protein co-treated with Phenylmercuric Acetate co-treated with the compound co-treated with 4-(5-benzo(1,3)dioxol-5-yl-4-pyridin-2-yl-1H-imidazol-2-yl)benzamide] results in increased expression of FRMD6 mRNA (PMID 27188386)
- [NOG protein co-treated with belinostat co-treated with the compound co-treated with 4-(5-benzo(1,3)dioxol-5-yl-4-pyridin-2-yl-1H-imidazol-2-yl)benzamide] results in decreased expression of FRRS1L mRNA (PMID 27188386)
- [NOG protein co-treated with entinostat co-treated with the compound co-treated with 4-(5-benzo(1,3)dioxol-5-yl-4-pyridin-2-yl-1H-imidazol-2-yl)benzamide] results in decreased expression of FRRS1L mRNA (PMID 27188386)
- [NOG protein co-treated with Panobinostat co-treated with the compound co-treated with 4-(5-benzo(1,3)dioxol-5-yl-4-pyridin-2-yl-1H-imidazol-2-yl)benzamide] results in decreased expression of FRRS1L mRNA (PMID 27188386)
- [NOG protein co-treated with Phenylmercuric Acetate co-treated with the compound co-treated with 4-(5-benzo(1,3)dioxol-5-yl-4-pyridin-2-yl-1H-imidazol-2-yl)benzamide] results in decreased expression of FRRS1L mRNA (PMID 27188386)
- [NOG protein co-treated with entinostat co-treated with the compound co-treated with 4-(5-benzo(1,3)dioxol-5-yl-4-pyridin-2-yl-1H-imidazol-2-yl)benzamide] results in decreased expression of FRY mRNA (PMID 27188386)
- [NOG protein co-treated with methylmercuric chloride co-treated with the compound co-treated with 4-(5-benzo(1,3)dioxol-5-yl-4-pyridin-2-yl-1H-imidazol-2-yl)benzamide] results in increased expression of FRY mRNA (PMID 27188386)
- [NOG protein co-treated with trichostatin A co-treated with the compound co-treated with 4-(5-benzo(1,3)dioxol-5-yl-4-pyridin-2-yl-1H-imidazol-2-yl)benzamide] results in decreased expression of FRY mRNA (PMID 27188386)
- [NOG protein co-treated with Vorinostat co-treated with the compound co-treated with 4-(5-benzo(1,3)dioxol-5-yl-4-pyridin-2-yl-1H-imidazol-2-yl)benzamide] results in decreased expression of FRY mRNA (PMID 27188386)
- [NOG protein co-treated with mercuric bromide co-treated with the compound co-treated with 4-(5-benzo(1,3)dioxol-5-yl-4-pyridin-2-yl-1H-imidazol-2-yl)benzamide] results in decreased expression of FRZB mRNA (PMID 27188386)
- [NOG protein co-treated with Panobinostat co-treated with the compound co-treated with 4-(5-benzo(1,3)dioxol-5-yl-4-pyridin-2-yl-1H-imidazol-2-yl)benzamide] results in decreased expression of FRZB mRNA (PMID 27188386)
- [NOG protein co-treated with p-Chloromercuribenzoic Acid co-treated with the compound co-treated with 4-(5-benzo(1,3)dioxol-5-yl-4-pyridin-2-yl-1H-imidazol-2-yl)benzamide] results in decreased expression of FRZB mRNA (PMID 27188386)
- [NOG protein co-treated with Phenylmercuric Acetate co-treated with the compound co-treated with 4-(5-benzo(1,3)dioxol-5-yl-4-pyridin-2-yl-1H-imidazol-2-yl)benzamide] results in decreased expression of FRZB mRNA (PMID 27188386)
- [NOG protein co-treated with trichostatin A co-treated with the compound co-treated with 4-(5-benzo(1,3)dioxol-5-yl-4-pyridin-2-yl-1H-imidazol-2-yl)benzamide] results in decreased expression of FRZB mRNA (PMID 27188386)
- [NOG protein co-treated with Valproic Acid co-treated with the compound co-treated with 4-(5-benzo(1,3)dioxol-5-yl-4-pyridin-2-yl-1H-imidazol-2-yl)benzamide] results in decreased expression of FRZB mRNA (PMID 27188386)
- [NOG protein co-treated with entinostat co-treated with the compound co-treated with 4-(5-benzo(1,3)dioxol-5-yl-4-pyridin-2-yl-1H-imidazol-2-yl)benzamide] results in decreased expression of FSD1L mRNA (PMID 27188386)
- [NOG protein co-treated with Phenylmercuric Acetate co-treated with the compound co-treated with 4-(5-benzo(1,3)dioxol-5-yl-4-pyridin-2-yl-1H-imidazol-2-yl)benzamide] results in decreased expression of FSD1L mRNA (PMID 27188386)
- [NOG protein co-treated with trichostatin A co-treated with the compound co-treated with 4-(5-benzo(1,3)dioxol-5-yl-4-pyridin-2-yl-1H-imidazol-2-yl)benzamide] results in decreased expression of FSD1L mRNA (PMID 27188386)
- [NOG protein co-treated with Valproic Acid co-treated with the compound co-treated with 4-(5-benzo(1,3)dioxol-5-yl-4-pyridin-2-yl-1H-imidazol-2-yl)benzamide] results in decreased expression of FSD1L mRNA (PMID 27188386)
- [NOG protein co-treated with entinostat co-treated with the compound co-treated with 4-(5-benzo(1,3)dioxol-5-yl-4-pyridin-2-yl-1H-imidazol-2-yl)benzamide] results in increased expression of FST mRNA (PMID 27188386)
- [NOG protein co-treated with methylmercuric chloride co-treated with the compound co-treated with 4-(5-benzo(1,3)dioxol-5-yl-4-pyridin-2-yl-1H-imidazol-2-yl)benzamide] results in increased expression of FST mRNA (PMID 27188386)
- [NOG protein co-treated with trichostatin A co-treated with the compound co-treated with 4-(5-benzo(1,3)dioxol-5-yl-4-pyridin-2-yl-1H-imidazol-2-yl)benzamide] results in decreased expression of FST mRNA (PMID 27188386)
- [NOG protein co-treated with Valproic Acid co-treated with the compound co-treated with 4-(5-benzo(1,3)dioxol-5-yl-4-pyridin-2-yl-1H-imidazol-2-yl)benzamide] results in decreased expression of FST mRNA (PMID 27188386)
- [NOG protein co-treated with entinostat co-treated with the compound co-treated with 4-(5-benzo(1,3)dioxol-5-yl-4-pyridin-2-yl-1H-imidazol-2-yl)benzamide] results in decreased expression of FSTL1 mRNA (PMID 27188386)
- [NOG protein co-treated with Phenylmercuric Acetate co-treated with the compound co-treated with 4-(5-benzo(1,3)dioxol-5-yl-4-pyridin-2-yl-1H-imidazol-2-yl)benzamide] results in increased expression of FSTL1 mRNA (PMID 27188386)
- [NOG protein co-treated with mercuric bromide co-treated with the compound co-treated with 4-(5-benzo(1,3)dioxol-5-yl-4-pyridin-2-yl-1H-imidazol-2-yl)benzamide] results in increased expression of FTH1 mRNA (PMID 27188386)
- [NOG protein co-treated with methylmercuric chloride co-treated with the compound co-treated with 4-(5-benzo(1,3)dioxol-5-yl-4-pyridin-2-yl-1H-imidazol-2-yl)benzamide] results in increased expression of FTH1 mRNA (PMID 27188386)
- [NOG protein co-treated with p-Chloromercuribenzoic Acid co-treated with the compound co-treated with 4-(5-benzo(1,3)dioxol-5-yl-4-pyridin-2-yl-1H-imidazol-2-yl)benzamide] results in increased expression of FTH1 mRNA (PMID 27188386)
- [NOG protein co-treated with Phenylmercuric Acetate co-treated with the compound co-treated with 4-(5-benzo(1,3)dioxol-5-yl-4-pyridin-2-yl-1H-imidazol-2-yl)benzamide] results in increased expression of FTH1 mRNA (PMID 27188386)
- [NOG protein co-treated with Phenylmercuric Acetate co-treated with the compound co-treated with 4-(5-benzo(1,3)dioxol-5-yl-4-pyridin-2-yl-1H-imidazol-2-yl)benzamide] results in increased expression of FTH1P5 mRNA (PMID 27188386)
- [NOG protein co-treated with mercuric bromide co-treated with the compound co-treated with 4-(5-benzo(1,3)dioxol-5-yl-4-pyridin-2-yl-1H-imidazol-2-yl)benzamide] results in increased expression of FTL mRNA (PMID 27188386)
- [NOG protein co-treated with methylmercuric chloride co-treated with the compound co-treated with 4-(5-benzo(1,3)dioxol-5-yl-4-pyridin-2-yl-1H-imidazol-2-yl)benzamide] results in increased expression of FTL mRNA (PMID 27188386)
- [NOG protein co-treated with p-Chloromercuribenzoic Acid co-treated with the compound co-treated with 4-(5-benzo(1,3)dioxol-5-yl-4-pyridin-2-yl-1H-imidazol-2-yl)benzamide] results in increased expression of FTL mRNA (PMID 27188386)
- [NOG protein co-treated with Phenylmercuric Acetate co-treated with the compound co-treated with 4-(5-benzo(1,3)dioxol-5-yl-4-pyridin-2-yl-1H-imidazol-2-yl)benzamide] results in increased expression of FTL mRNA (PMID 27188386)
- [NOG protein co-treated with trichostatin A co-treated with the compound co-treated with 4-(5-benzo(1,3)dioxol-5-yl-4-pyridin-2-yl-1H-imidazol-2-yl)benzamide] results in increased expression of FTL mRNA (PMID 27188386)
- [NOG protein co-treated with p-Chloromercuribenzoic Acid co-treated with the compound co-treated with 4-(5-benzo(1,3)dioxol-5-yl-4-pyridin-2-yl-1H-imidazol-2-yl)benzamide] results in increased expression of FTX mRNA (PMID 27188386)
- [NOG protein co-treated with Phenylmercuric Acetate co-treated with the compound co-treated with 4-(5-benzo(1,3)dioxol-5-yl-4-pyridin-2-yl-1H-imidazol-2-yl)benzamide] results in increased expression of FTX mRNA (PMID 27188386)
- [NOG protein co-treated with trichostatin A co-treated with the compound co-treated with 4-(5-benzo(1,3)dioxol-5-yl-4-pyridin-2-yl-1H-imidazol-2-yl)benzamide] results in increased expression of FTX mRNA (PMID 27188386)
- [NOG protein co-treated with Phenylmercuric Acetate co-treated with the compound co-treated with 4-(5-benzo(1,3)dioxol-5-yl-4-pyridin-2-yl-1H-imidazol-2-yl)benzamide] results in decreased expression of FUBP1 mRNA (PMID 27188386)
- [NOG protein co-treated with trichostatin A co-treated with the compound co-treated with 4-(5-benzo(1,3)dioxol-5-yl-4-pyridin-2-yl-1H-imidazol-2-yl)benzamide] results in decreased expression of FUBP1 mRNA (PMID 27188386)
- [NOG protein co-treated with Valproic Acid co-treated with the compound co-treated with 4-(5-benzo(1,3)dioxol-5-yl-4-pyridin-2-yl-1H-imidazol-2-yl)benzamide] results in decreased expression of FUBP1 mRNA (PMID 27188386)
- [NOG protein co-treated with trichostatin A co-treated with the compound co-treated with 4-(5-benzo(1,3)dioxol-5-yl-4-pyridin-2-yl-1H-imidazol-2-yl)benzamide] results in increased expression of FUS mRNA (PMID 27188386)
- [NOG protein co-treated with entinostat co-treated with the compound co-treated with 4-(5-benzo(1,3)dioxol-5-yl-4-pyridin-2-yl-1H-imidazol-2-yl)benzamide] results in increased expression of FUT4 mRNA (PMID 27188386)
- [NOG protein co-treated with Panobinostat co-treated with the compound co-treated with 4-(5-benzo(1,3)dioxol-5-yl-4-pyridin-2-yl-1H-imidazol-2-yl)benzamide] results in increased expression of FUT4 mRNA (PMID 27188386)
- [NOG protein co-treated with Valproic Acid co-treated with the compound co-treated with 4-(5-benzo(1,3)dioxol-5-yl-4-pyridin-2-yl-1H-imidazol-2-yl)benzamide] results in increased expression of FUT4 mRNA (PMID 27188386)
- [NOG protein co-treated with p-Chloromercuribenzoic Acid co-treated with the compound co-treated with 4-(5-benzo(1,3)dioxol-5-yl-4-pyridin-2-yl-1H-imidazol-2-yl)benzamide] results in decreased expression of FUT8 mRNA (PMID 27188386)
- [NOG protein co-treated with Phenylmercuric Acetate co-treated with the compound co-treated with 4-(5-benzo(1,3)dioxol-5-yl-4-pyridin-2-yl-1H-imidazol-2-yl)benzamide] results in decreased expression of FUT8 mRNA (PMID 27188386)
- [NOG protein co-treated with trichostatin A co-treated with the compound co-treated with 4-(5-benzo(1,3)dioxol-5-yl-4-pyridin-2-yl-1H-imidazol-2-yl)benzamide] results in decreased expression of FUT8 mRNA (PMID 27188386)
- [NOG protein co-treated with Phenylmercuric Acetate co-treated with the compound co-treated with 4-(5-benzo(1,3)dioxol-5-yl-4-pyridin-2-yl-1H-imidazol-2-yl)benzamide] results in decreased expression of FUT8-AS1 mRNA (PMID 27188386)
- [NOG protein co-treated with trichostatin A co-treated with the compound co-treated with 4-(5-benzo(1,3)dioxol-5-yl-4-pyridin-2-yl-1H-imidazol-2-yl)benzamide] results in decreased expression of FUT8-AS1 mRNA (PMID 27188386)
- [NOG protein co-treated with Panobinostat co-treated with the compound co-treated with 4-(5-benzo(1,3)dioxol-5-yl-4-pyridin-2-yl-1H-imidazol-2-yl)benzamide] results in decreased expression of FUT9 mRNA (PMID 27188386)
- [NOG protein co-treated with Phenylmercuric Acetate co-treated with the compound co-treated with 4-(5-benzo(1,3)dioxol-5-yl-4-pyridin-2-yl-1H-imidazol-2-yl)benzamide] results in decreased expression of FUT9 mRNA (PMID 27188386)
- [NOG protein co-treated with trichostatin A co-treated with the compound co-treated with 4-(5-benzo(1,3)dioxol-5-yl-4-pyridin-2-yl-1H-imidazol-2-yl)benzamide] results in decreased expression of FUT9 mRNA (PMID 27188386)
- [NOG protein co-treated with entinostat co-treated with the compound co-treated with 4-(5-benzo(1,3)dioxol-5-yl-4-pyridin-2-yl-1H-imidazol-2-yl)benzamide] results in decreased expression of FXR1 mRNA (PMID 27188386)
- [NOG protein co-treated with Valproic Acid co-treated with the compound co-treated with 4-(5-benzo(1,3)dioxol-5-yl-4-pyridin-2-yl-1H-imidazol-2-yl)benzamide] results in decreased expression of FXR1 mRNA (PMID 27188386)
- [NOG protein co-treated with entinostat co-treated with the compound co-treated with 4-(5-benzo(1,3)dioxol-5-yl-4-pyridin-2-yl-1H-imidazol-2-yl)benzamide] results in increased expression of FXYD5 mRNA (PMID 27188386)
- [NOG protein co-treated with trichostatin A co-treated with the compound co-treated with 4-(5-benzo(1,3)dioxol-5-yl-4-pyridin-2-yl-1H-imidazol-2-yl)benzamide] results in increased expression of FXYD5 mRNA (PMID 27188386)
- [NOG protein co-treated with Valproic Acid co-treated with the compound co-treated with 4-(5-benzo(1,3)dioxol-5-yl-4-pyridin-2-yl-1H-imidazol-2-yl)benzamide] results in increased expression of FXYD5 mRNA (PMID 27188386)
- [NOG protein co-treated with Phenylmercuric Acetate co-treated with the compound co-treated with 4-(5-benzo(1,3)dioxol-5-yl-4-pyridin-2-yl-1H-imidazol-2-yl)benzamide] results in decreased expression of FXYD6 mRNA (PMID 27188386)
- [NOG protein co-treated with entinostat co-treated with the compound co-treated with 4-(5-benzo(1,3)dioxol-5-yl-4-pyridin-2-yl-1H-imidazol-2-yl)benzamide] results in increased expression of FXYD7 mRNA (PMID 27188386)
- [NOG protein co-treated with trichostatin A co-treated with the compound co-treated with 4-(5-benzo(1,3)dioxol-5-yl-4-pyridin-2-yl-1H-imidazol-2-yl)benzamide] results in decreased expression of FYB2 mRNA (PMID 27188386)
- [NOG protein co-treated with Valproic Acid co-treated with the compound co-treated with 4-(5-benzo(1,3)dioxol-5-yl-4-pyridin-2-yl-1H-imidazol-2-yl)benzamide] results in decreased expression of FYB2 mRNA (PMID 27188386)
- [NOG protein co-treated with Vorinostat co-treated with the compound co-treated with 4-(5-benzo(1,3)dioxol-5-yl-4-pyridin-2-yl-1H-imidazol-2-yl)benzamide] results in decreased expression of FYB2 mRNA (PMID 27188386)
- [NOG protein co-treated with trichostatin A co-treated with the compound co-treated with 4-(5-benzo(1,3)dioxol-5-yl-4-pyridin-2-yl-1H-imidazol-2-yl)benzamide] results in increased expression of FYN mRNA (PMID 27188386)
- [NOG protein co-treated with Valproic Acid co-treated with the compound co-treated with 4-(5-benzo(1,3)dioxol-5-yl-4-pyridin-2-yl-1H-imidazol-2-yl)benzamide] results in increased expression of FYN mRNA (PMID 27188386)
- [NOG protein co-treated with Valproic Acid co-treated with the compound co-treated with 4-(5-benzo(1,3)dioxol-5-yl-4-pyridin-2-yl-1H-imidazol-2-yl)benzamide] results in increased expression of FZD1 mRNA (PMID 27188386)
- [NOG protein co-treated with Panobinostat co-treated with the compound co-treated with 4-(5-benzo(1,3)dioxol-5-yl-4-pyridin-2-yl-1H-imidazol-2-yl)benzamide] results in increased expression of FZD10 mRNA (PMID 27188386)
- [NOG protein co-treated with Phenylmercuric Acetate co-treated with the compound co-treated with 4-(5-benzo(1,3)dioxol-5-yl-4-pyridin-2-yl-1H-imidazol-2-yl)benzamide] results in increased expression of FZD10 mRNA (PMID 27188386)
- [NOG protein co-treated with Valproic Acid co-treated with the compound co-treated with 4-(5-benzo(1,3)dioxol-5-yl-4-pyridin-2-yl-1H-imidazol-2-yl)benzamide] results in increased expression of FZD10 mRNA (PMID 27188386)
- [NOG protein co-treated with entinostat co-treated with the compound co-treated with 4-(5-benzo(1,3)dioxol-5-yl-4-pyridin-2-yl-1H-imidazol-2-yl)benzamide] results in decreased expression of FZD2 mRNA (PMID 27188386)
- [NOG protein co-treated with Panobinostat co-treated with the compound co-treated with 4-(5-benzo(1,3)dioxol-5-yl-4-pyridin-2-yl-1H-imidazol-2-yl)benzamide] results in decreased expression of FZD2 mRNA (PMID 27188386)
- [NOG protein co-treated with Phenylmercuric Acetate co-treated with the compound co-treated with 4-(5-benzo(1,3)dioxol-5-yl-4-pyridin-2-yl-1H-imidazol-2-yl)benzamide] results in decreased expression of FZD2 mRNA (PMID 27188386)
- [NOG protein co-treated with trichostatin A co-treated with the compound co-treated with 4-(5-benzo(1,3)dioxol-5-yl-4-pyridin-2-yl-1H-imidazol-2-yl)benzamide] results in decreased expression of FZD2 mRNA (PMID 27188386)
- [NOG protein co-treated with Valproic Acid co-treated with the compound co-treated with 4-(5-benzo(1,3)dioxol-5-yl-4-pyridin-2-yl-1H-imidazol-2-yl)benzamide] results in decreased expression of FZD2 mRNA (PMID 27188386)
- [NOG protein co-treated with Vorinostat co-treated with the compound co-treated with 4-(5-benzo(1,3)dioxol-5-yl-4-pyridin-2-yl-1H-imidazol-2-yl)benzamide] results in decreased expression of FZD2 mRNA (PMID 27188386)
- [NOG protein co-treated with entinostat co-treated with the compound co-treated with 4-(5-benzo(1,3)dioxol-5-yl-4-pyridin-2-yl-1H-imidazol-2-yl)benzamide] results in decreased expression of FZD3 mRNA (PMID 27188386)
- [NOG protein co-treated with Panobinostat co-treated with the compound co-treated with 4-(5-benzo(1,3)dioxol-5-yl-4-pyridin-2-yl-1H-imidazol-2-yl)benzamide] results in decreased expression of FZD3 mRNA (PMID 27188386)
- [NOG protein co-treated with Phenylmercuric Acetate co-treated with the compound co-treated with 4-(5-benzo(1,3)dioxol-5-yl-4-pyridin-2-yl-1H-imidazol-2-yl)benzamide] results in decreased expression of FZD3 mRNA (PMID 27188386)
- [NOG protein co-treated with trichostatin A co-treated with the compound co-treated with 4-(5-benzo(1,3)dioxol-5-yl-4-pyridin-2-yl-1H-imidazol-2-yl)benzamide] results in decreased expression of FZD3 mRNA (PMID 27188386)
- [NOG protein co-treated with Valproic Acid co-treated with the compound co-treated with 4-(5-benzo(1,3)dioxol-5-yl-4-pyridin-2-yl-1H-imidazol-2-yl)benzamide] results in decreased expression of FZD3 mRNA (PMID 27188386)
- [NOG protein co-treated with entinostat co-treated with the compound co-treated with 4-(5-benzo(1,3)dioxol-5-yl-4-pyridin-2-yl-1H-imidazol-2-yl)benzamide] results in decreased expression of FZD5 mRNA (PMID 27188386)
- [NOG protein co-treated with Panobinostat co-treated with the compound co-treated with 4-(5-benzo(1,3)dioxol-5-yl-4-pyridin-2-yl-1H-imidazol-2-yl)benzamide] results in decreased expression of FZD5 mRNA (PMID 27188386)
- [NOG protein co-treated with Phenylmercuric Acetate co-treated with the compound co-treated with 4-(5-benzo(1,3)dioxol-5-yl-4-pyridin-2-yl-1H-imidazol-2-yl)benzamide] results in decreased expression of FZD5 mRNA (PMID 27188386)
- [NOG protein co-treated with trichostatin A co-treated with the compound co-treated with 4-(5-benzo(1,3)dioxol-5-yl-4-pyridin-2-yl-1H-imidazol-2-yl)benzamide] results in decreased expression of FZD5 mRNA (PMID 27188386)
- [NOG protein co-treated with Valproic Acid co-treated with the compound co-treated with 4-(5-benzo(1,3)dioxol-5-yl-4-pyridin-2-yl-1H-imidazol-2-yl)benzamide] results in decreased expression of FZD5 mRNA (PMID 27188386)
- [NOG protein co-treated with belinostat co-treated with the compound co-treated with 4-(5-benzo(1,3)dioxol-5-yl-4-pyridin-2-yl-1H-imidazol-2-yl)benzamide] results in increased expression of FZD7 mRNA (PMID 27188386)
- [NOG protein co-treated with entinostat co-treated with the compound co-treated with 4-(5-benzo(1,3)dioxol-5-yl-4-pyridin-2-yl-1H-imidazol-2-yl)benzamide] results in increased expression of FZD7 mRNA (PMID 27188386)
- [NOG protein co-treated with methylmercuric chloride co-treated with the compound co-treated with 4-(5-benzo(1,3)dioxol-5-yl-4-pyridin-2-yl-1H-imidazol-2-yl)benzamide] results in increased expression of FZD7 mRNA (PMID 27188386)
- [NOG protein co-treated with Panobinostat co-treated with the compound co-treated with 4-(5-benzo(1,3)dioxol-5-yl-4-pyridin-2-yl-1H-imidazol-2-yl)benzamide] results in increased expression of FZD7 mRNA (PMID 27188386)
- [NOG protein co-treated with entinostat co-treated with the compound co-treated with 4-(5-benzo(1,3)dioxol-5-yl-4-pyridin-2-yl-1H-imidazol-2-yl)benzamide] results in decreased expression of FZD8 mRNA (PMID 27188386)
- [NOG protein co-treated with Panobinostat co-treated with the compound co-treated with 4-(5-benzo(1,3)dioxol-5-yl-4-pyridin-2-yl-1H-imidazol-2-yl)benzamide] results in decreased expression of FZD8 mRNA (PMID 27188386)
- [NOG protein co-treated with Phenylmercuric Acetate co-treated with the compound co-treated with 4-(5-benzo(1,3)dioxol-5-yl-4-pyridin-2-yl-1H-imidazol-2-yl)benzamide] results in decreased expression of FZD8 mRNA (PMID 27188386)
- [NOG protein co-treated with trichostatin A co-treated with the compound co-treated with 4-(5-benzo(1,3)dioxol-5-yl-4-pyridin-2-yl-1H-imidazol-2-yl)benzamide] results in decreased expression of FZD8 mRNA (PMID 27188386)
- [NOG protein co-treated with Valproic Acid co-treated with the compound co-treated with 4-(5-benzo(1,3)dioxol-5-yl-4-pyridin-2-yl-1H-imidazol-2-yl)benzamide] results in decreased expression of FZD8 mRNA (PMID 27188386)
- [NOG protein co-treated with Phenylmercuric Acetate co-treated with the compound co-treated with 4-(5-benzo(1,3)dioxol-5-yl-4-pyridin-2-yl-1H-imidazol-2-yl)benzamide] results in increased expression of G0S2 mRNA (PMID 27188386)
- [NOG protein co-treated with Valproic Acid co-treated with the compound co-treated with 4-(5-benzo(1,3)dioxol-5-yl-4-pyridin-2-yl-1H-imidazol-2-yl)benzamide] results in increased expression of G0S2 mRNA (PMID 27188386)
- [NOG protein co-treated with Phenylmercuric Acetate co-treated with the compound co-treated with 4-(5-benzo(1,3)dioxol-5-yl-4-pyridin-2-yl-1H-imidazol-2-yl)benzamide] results in decreased expression of G2E3 mRNA (PMID 27188386)
- [NOG protein co-treated with trichostatin A co-treated with the compound co-treated with 4-(5-benzo(1,3)dioxol-5-yl-4-pyridin-2-yl-1H-imidazol-2-yl)benzamide] results in decreased expression of G2E3 mRNA (PMID 27188386)
- [NOG protein co-treated with Phenylmercuric Acetate co-treated with the compound co-treated with 4-(5-benzo(1,3)dioxol-5-yl-4-pyridin-2-yl-1H-imidazol-2-yl)benzamide] results in decreased expression of G3BP1 mRNA (PMID 27188386)
- [NOG protein co-treated with trichostatin A co-treated with the compound co-treated with 4-(5-benzo(1,3)dioxol-5-yl-4-pyridin-2-yl-1H-imidazol-2-yl)benzamide] results in decreased expression of G3BP1 mRNA (PMID 27188386)
- [NOG protein co-treated with trichostatin A co-treated with the compound co-treated with 4-(5-benzo(1,3)dioxol-5-yl-4-pyridin-2-yl-1H-imidazol-2-yl)benzamide] results in decreased expression of G3BP2 mRNA (PMID 27188386)
- the compound inhibits the reaction [ginsenoside Rg2 results in decreased expression of G6PC3 mRNA] (PMID 22062806)
- [NOG protein co-treated with Phenylmercuric Acetate co-treated with the compound co-treated with 4-(5-benzo(1,3)dioxol-5-yl-4-pyridin-2-yl-1H-imidazol-2-yl)benzamide] results in increased expression of G6PD mRNA (PMID 27188386)
- [NOG protein co-treated with entinostat co-treated with the compound co-treated with 4-(5-benzo(1,3)dioxol-5-yl-4-pyridin-2-yl-1H-imidazol-2-yl)benzamide] results in decreased expression of GAB1 mRNA (PMID 27188386)
- [NOG protein co-treated with Phenylmercuric Acetate co-treated with the compound co-treated with 4-(5-benzo(1,3)dioxol-5-yl-4-pyridin-2-yl-1H-imidazol-2-yl)benzamide] results in increased expression of GABBR1 mRNA (PMID 27188386)
- [NOG protein co-treated with entinostat co-treated with the compound co-treated with 4-(5-benzo(1,3)dioxol-5-yl-4-pyridin-2-yl-1H-imidazol-2-yl)benzamide] results in increased expression of GABBR2 mRNA (PMID 27188386)
- [NOG protein co-treated with Valproic Acid co-treated with the compound co-treated with 4-(5-benzo(1,3)dioxol-5-yl-4-pyridin-2-yl-1H-imidazol-2-yl)benzamide] results in increased expression of GABBR2 mRNA (PMID 27188386)
- [NOG protein co-treated with Phenylmercuric Acetate co-treated with the compound co-treated with 4-(5-benzo(1,3)dioxol-5-yl-4-pyridin-2-yl-1H-imidazol-2-yl)benzamide] results in decreased expression of GABPA mRNA (PMID 27188386)
- [NOG protein co-treated with trichostatin A co-treated with the compound co-treated with 4-(5-benzo(1,3)dioxol-5-yl-4-pyridin-2-yl-1H-imidazol-2-yl)benzamide] results in decreased expression of GABPA mRNA (PMID 27188386)
- [NOG protein co-treated with Phenylmercuric Acetate co-treated with the compound co-treated with 4-(5-benzo(1,3)dioxol-5-yl-4-pyridin-2-yl-1H-imidazol-2-yl)benzamide] results in decreased expression of GABRA2 mRNA (PMID 27188386)
- [NOG protein co-treated with Valproic Acid co-treated with the compound co-treated with 4-(5-benzo(1,3)dioxol-5-yl-4-pyridin-2-yl-1H-imidazol-2-yl)benzamide] results in increased expression of GABRA2 mRNA (PMID 27188386)
- [NOG protein co-treated with entinostat co-treated with the compound co-treated with 4-(5-benzo(1,3)dioxol-5-yl-4-pyridin-2-yl-1H-imidazol-2-yl)benzamide] results in increased expression of GABRA5 mRNA (PMID 27188386)
- [NOG protein co-treated with mercuric bromide co-treated with the compound co-treated with 4-(5-benzo(1,3)dioxol-5-yl-4-pyridin-2-yl-1H-imidazol-2-yl)benzamide] results in decreased expression of GABRA5 mRNA (PMID 27188386)

Compound: dorsomorphin (MeSH C516138)
